# methionine synthase reductase
KEGG ortholog K00597
Symbol: MTRR
EC: 1.16.1.8

Pathways
Cobalamin transport and metabolism (map04980)

Diseases
Homocystinuria (H00183)
Neural tube defects, folate-sensitive (H00262)

Functional classification
Enzymes > 1. Oxidoreductases > 1.16  Oxidizing metal ions > 1.16.1  With NAD+ or NADP+ as acceptor > 1.16.1.8  [methionine synthase] reductase

Genes in model organisms
Homo sapiens (human): MTRR
Mus musculus (house mouse): Mtrr
Drosophila melanogaster (fruit fly): CG14882
Caenorhabditis elegans (nematode): mtrr-1
Rattus norvegicus (rat): Mtrr
Danio rerio (zebrafish): mtrr

Cross-references
GO: 0030586

References
Leclerc D et al. Cloning and mapping of a cDNA for methionine synthase reductase, a flavoprotein defective in patients with homocystinuria. Proc Natl Acad Sci U S A 95:3059-64 (1998) PMID:9501215
